Cell-cell junction maintenance enabled by mapk7 Drer
Organism: Danio rerio
Type: Gene Ontology causal activity model

Activities:
1. activity of mapk7 [PMID 37256363]
   is causally upstream of or within digestive tract development [PMID 37256363]

2. activity of mapk7 [PMID 37256363]
   is causally upstream of or within cell-cell junction maintenance [PMID 37256363]
Other statements:
- digestive tract development
- mapk7
- molecular_function

Gene products: mapk7